Organism: Mycobacteroides abscessus (strain ATCC 19977 / DSM 44196 / CCUG 20993 / CIP 104536 / JCM 13569 / NCTC 13031 / TMC 1543 / L948) (Mycobacterium abscessus)

Member: Phosphomethylpyrimidine synthase, gene thiC (MAB_4196), UniProt B1MIP8, EC 4.1.99.17
  5-amino-1-(5-phospho-beta-D-ribosyl)imidazole + S-adenosyl-L-methionine = 4-amino-2-methyl-5-(phosphooxymethyl)pyrimidine + CO + 5'-deoxyadenosine + formate + L-methionine + 3 H(+) [RHEA:24840]
  Cofactors: [4Fe-4S] cluster
  Evidence for the pathway: by sequence model

Pathway: thiamine diphosphate biosynthesis (cofactor biosynthesis) in Mycobacteroides abscessus (strain ATCC 19977 / DSM 44196 / CCUG 20993 / CIP 104536 / JCM 13569 / NCTC 13031 / TMC 1543 / L948) (Mycobacterium abscessus).
